mmu-miR-145b
Mus musculus, miRTarBase

Content: experimentally tested microRNA to target interactions; genes are those of the organism named

Repressed targets with strong evidence (1):
- Cited2 (Cbp/p300-interacting transactivator, with Glu/Asp-rich carboxy-terminal domain, 2): Luciferase reporter assay, qRT-PCR, Western blot; PMID 27907012
